# CD94-NKG2E natural killer receptor complex
Organism: Mus musculus
Complex Portal accession: CPX-5904
Also called: Klrc3-Klrd1 compex
Assembly: Heterodimer

C-type lectin inhibitory receptor present on natural killer (NK) cells and a subset of T cells. Binds the HLA-E class I histocompatibility antigen molecule,specifically the peptide-bound HLA-E-B2M heterotrimeric complex potentially resulting in activation of signaling processes and the activation of NK cell-mediated cytolysis.

Properties: Form an asymmetric dimer interface in which the invariant KLRD1 chain plays a more dominant role in interacting with HLA-E in comparison to the variable NKG2E chain.

Gene Ontology: MHC class Ib protein binding, via antigen binding groove (GO:0023030); MHC class Ib receptor activity (GO:0032394); regulation of natural killer cell activation (GO:0032814); receptor complex (GO:0043235); plasma membrane (GO:0005886)

Components:
Klrd1 (Natural killer cells antigen CD94, UniProt O54707), 1 copy
Klrc3 (UniProt Q9QXN7), 1 copy

Ligands: HLA-E (P13747)
Evidence: biological system reconstruction evidence based on homology evidence used in manual assertion (ECO:0005610)
References: PMID 18448674